Target: MYO1D
Organism: Homo sapiens
Identifier: O94832
Protein name: Unconventional myosin-Id

Regulation collected from pathway and interaction resources:
CHUK (Inhibitor of nuclear factor kappa-B kinase subunit alpha) acts on MYO1D [PhosphoPoint, SPIKE; PMID 14743216, 17145710]
MAP3K1 (Mitogen-activated protein kinase kinase kinase 1) acts on MYO1D [PhosphoPoint, SPIKE; PMID 14743216, 17145710]
MAP3K3 (Mitogen-activated protein kinase kinase kinase 3) acts on MYO1D [PhosphoPoint, SPIKE; PMID 14743216, 17145710]
RIPK2 (Receptor-interacting serine/threonine-protein kinase 2) acts on MYO1D [PhosphoPoint, SPIKE; PMID 14743216, 17145710]
RIPK3 (Receptor-interacting serine/threonine-protein kinase 3) acts on MYO1D [PhosphoPoint, SPIKE; PMID 14743216, 17145710]
FOXP3 (Forkhead box protein P3) regulates transcription of MYO1D [HTRIdb; PMID 20554955]
STAT6 (Signal transducer and activator of transcription 6) regulates transcription of MYO1D [PAZAR; PMID 21828071]

Intercellular roles and location: adhesion, cell adhesion, intracellular, plasma membrane